TIF34 (SGD:S000004754)
Organism: Saccharomyces cerevisiae S288C
Type: Gene Ontology causal activity model

Annotated activities:
- TIF34 acts in translation reinitiation [mutant phenotype: PMID 20679478]
- TIF34 acts in cytoplasmic translational initiation [direct assay: PMID 7798228]
- TIF34 acts in translational initiation [direct assay: PMID 9671501]
- TIF34 has translation initiation factor activity [direct assay: PMID 9671501]
Other statements:
- TIF34 (located in cytoplasmic stress granule) [high throughput direct assay: PMID 26777405]
- TIF34 (part of eukaryotic translation initiation factor 3 complex) [direct assay: PMID 9660829]
- TIF34 (part of multi-eIF complex) [direct assay: PMID 15838098]